A compound

[Properties]
* Formula: C18H25NO6
* Exact mass: 351.1682
* Mol weight: 351.3942

[Classification]
* Phytochemical compounds > Alkaloids > Alkaloids derived from ornithine > Pyrrolizidine alkaloids

Name of this compound: Angularine
KEGG compound C10279

[Cross-references]
* CAS: 1354-37-6
* PubChem: 12465
* ChEBI: 2722
* KNApSAcK: C00002080
* 3DMET: B03702
* NIKKAJI: J2.772.236I
